Reaction: Sulfoquinovosyl diacylglycerol(16:1(9Z)/16:0) (MNXM1094136) + 2 a reduced ferredoxin [iron-sulfur] cluster (MNXM169) + O2 (MNXM735438) = Sulfoquinovosyl diacylglycerol(16:2(9Z,12Z)/16:0) (MNXM1094138) + 2 an oxidized ferredoxin [iron-sulfur] cluster (MNXM178) + 2 H2O (WATER)
Not balanced or not checked.
Compounds:
- Sulfoquinovosyl diacylglycerol(16:1(9Z)/16:0) (MNXM1094136; biggM:sqdg1619Z160)
- a reduced ferredoxin [iron-sulfur] cluster (MNXM169; metacycM:Reduced-ferredoxins), Fe2S2*8, charge 1, SMILES [*][*][Fe+2]1([*][*])[S-2][Fe+3]([*][*])([*][*])[S-2]1
- O2 (MNXM735438; chebi:15379), O2, charge 0, SMILES O=O
- Sulfoquinovosyl diacylglycerol(16:2(9Z,12Z)/16:0) (MNXM1094138; biggM:sqdg162n4160)
- an oxidized ferredoxin [iron-sulfur] cluster (MNXM178; metacycM:Oxidized-ferredoxins), Fe2S2*8, charge 2, SMILES [*][*][Fe+3]1([*][*])[S-2][Fe+3]([*][*])([*][*])[S-2]1
- H2O (WATER; mnx:WATER), H2O, charge 0, SMILES [H]O[H]

The same reaction in each source database:
- BiGG: 2 Oxidized ferredoxin + 2 H2O H2O + Sulfoquinovosyl diacylglycerol(16:2(9Z,12Z)/16:0) = 2 Reduced ferredoxin + 2 H+ + O2 O2 + Sulfoquinovosyl diacylglycerol(16:1(9Z)/16:0)

Names: Delta-12 desaturase (16:2(9Z,12Z)/16:0)(SQDG sn-1)

Source identifiers: BiGG SQDGD12DS_HDDE_PALM_sn1_h
MetaNetX MNXR162760
